UTP + D-Glucose 1-phosphate = Pyrophosphate + UDP-D-glucose ( Glycolysis and Gluconeogenesis )

Organism: Homo sapiens
Source: INOH (Pathway Commons 12) MI0025378

Steps:

Reaction 1: Phosphorylation reaction
Inputs: UDP-D-glucose + Pyrophosphate
Outputs: D-Glucose 1-phosphate + UTP
Reversible.
Takes place in: cell
Enzyme or catalyst: UGP2
Where:
  D-Glucose 1-phosphate = alpha-D-glucose 1-phosphate
Follows, from another pathway: D-Glucose 1-phosphate = D-Glucose 6-phosphate ( Glycolysis and Gluconeogenesis )

Members (1): UGP2